Pathway: chorismate biosynthesis
Organism: Xylella fastidiosa (strain M23)

Class: Metabolic intermediate biosynthesis

Sub-pathway: chorismate from D-erythrose 4-phosphate and phosphoenolpyruvate
Step 2 of 7: 3-dehydroquinate synthase, gene aroB (XfasM23_0610), UniProt B2I9G0, EC 4.2.3.4
  7-phospho-2-dehydro-3-deoxy-D-arabino-heptonate = 3-dehydroquinate + phosphate [RHEA:21968]
  Cofactors: Co(2+), Zn(2+), NAD(+)
  Location: Cytoplasm
  Evidence for the pathway: by sequence model
Step 3 of 7: 3-dehydroquinate dehydratase, gene aroQ (XfasM23_0032), UniProt B2I663, EC 4.2.1.10
  3-dehydroquinate = 3-dehydroshikimate + H2O [RHEA:21096]
  Function: Catalyzes a trans-dehydration via an enolate intermediate.
  Evidence for the pathway: by sequence model
Step 4 of 7: Shikimate dehydrogenase (NADP(+)), gene aroE (XfasM23_1617), UniProt B2I7C8, EC 1.1.1.25
  shikimate + NADP(+) = 3-dehydroshikimate + NADPH + H(+) [RHEA:17737]
  Evidence for the pathway: by sequence model
Step 5 of 7: Shikimate kinase, gene aroK (XfasM23_0611), UniProt B2I9G1, EC 2.7.1.71
  shikimate + ATP = 3-phosphoshikimate + ADP + H(+) [RHEA:13121]
  Cofactors: Mg(2+)
  Location: Cytoplasm
  Function: Catalyzes the specific phosphorylation of the 3-hydroxyl group of shikimic acid using ATP as a cosubstrate.
  Evidence for the pathway: by sequence model
Step 7 of 7: Chorismate synthase, gene aroC (XfasM23_0638), UniProt B2I9I6, EC 4.2.3.5
  5-O-(1-carboxyvinyl)-3-phosphoshikimate = chorismate + phosphate [RHEA:21020]
  Cofactors: FMNH2
  Evidence for the pathway: by sequence model
